# Pak2 (p21 (RAC1) activated kinase 2)

Organism: Rattus norvegicus
Source: PhosphoSitePlus kinase-substrate dataset
Notation: residue and position, then seven residues on each side, with modifiable residues in lower case

Substrates (4):
- Map2k1 (mitogen activated protein kinase kinase 1): S298 RtPGRPLsSYGMDSR in Pkinase (in vitro)
- Prl (prolactin): S206 IRCLRRDsHKVDNYL in Hormone_1 (in vitro)
- Arhgdia (Rho GDP dissociation inhibitor alpha): S101 LESFKkQsFVLkEGV in Rho_GDI (in vivo and in vitro, human kinase); S34 YkPPAQKsIQEIQEL in Rho_GDI (in vivo and in vitro, human kinase)
- Prkd1 (protein kinase D1): S203 GVRRRRLsNVsLTGL (in vivo)
